MNXR204184: reaction in the MetaNetX namespace

Reaction: D-fructose 6-phosphate + 2 H(+) = D-Allose 6-phosphate
Mass and charge balanced.
Compounds:
- D-fructose 6-phosphate (MNXM1555902; hmdb:HMDB0304311), C6H11O9P, charge -2, SMILES O=C(CO)C(O)C(O)C(O)COP(=O)([O-])[O-]
- H(+) (MNXM1; mnx:PROTON), H, charge 1, SMILES [H+]
- D-Allose 6-phosphate (MNXM729665; keggC:C02962), C6H13O9P, charge 0, SMILES O=P(O)(O)OC[C@H]1OC(O)[C@H](O)[C@H](O)[C@@H]1O

The same reaction in each source database:
- VMH ALLPI: D-Allose 6-phosphate => Allulose 6-phosphate
